Pathway figure: Simplified overview of the intracellular signaling mechanisms governing CCA cell motility and invasiveness
Paper: Molecular Mechanisms Driving Cholangiocarcinoma Invasiveness: An Overview. Simone Brivio, et al. Gene Expr. 2018;18(1):31-50. PMC5860940, F2
Possible Homo sapiens genes, matched automatically to the figure's text: GSK3B, FBXW7, MTOR, S100A4, SALL4, BMI1, PTEN, ZEB1, SOX9

Caption: Simplified overview of the intracellular signaling mechanisms governing CCA cell motility and invasiveness. The upregulation (red boxes) or downregulation (blue boxes) of different transcription factors [S100A4, Sal-like protein 4 (SALL4), Yes-associated protein (YAP), Notch intracellular domain (NICD)], protein kinases [mitogen-activated protein kinase kinase kinase 4 (MAP3K4)] and phosphatases [phosphatases of regenerating liver 1 (PRL1)], ubiquitin ligases [F-box and WD repeat domain-containing 7 (FBXW7)], and adaptor proteins (14-3-3ζ) is responsible for the emergence of proinvasive features in CCA cells, due to the activation of deleterious transcriptional programs that are closely interwoven with the epithelial-to-mesenchymal transition (EMT) process. Protein tyrosine phosphatases protein tyrosine phosphatase nonreceptor 3 (PTPN3) and eyes absent homolog 4 (EYA4) are also endowed with protumorigenic and antitumorigenic functions in CCA, respectively, but the underlying molecular mechanisms have yet to be unveiled. Because of space limitations, we could not fully illustrate the extensive crosstalk among the depicted pathways. For instance, miR-29c, which is upregulated by YAP, can negatively regulate the expression of phosphatase and tensin homolog (PTEN), thereby allowing Akt to upregulate the expression of the oncoprotein gankyrin. Moreover, BMI-1 upregulation by SALL4 supports the activation of the prometastatic Wnt pathway. See text for further details. aPKC)-ι, atypical protein kinase C-ι; FGFR, fibroblast growth factor receptor; GSK-3β, lycogen synthase kinase-3β; mTOR, mammalian target of rapamycin; MMP-9, matrix metalloproteinase-9; MT1-MMP, membrane-type 1-MMP; NF-κB, nuclear factor-κB; Sox9, sex-determining region Y-box 9.
